MNXR130831: papain

Reaction: QQ-3-nitrotyrosine-D + 2-Aminobenzoyl-FR = 2-Aminobenzoyl-FRQQ-3-nitrotyrosine-D + H2O
Not balanced or not checked.
Compounds:
- QQ-3-nitrotyrosine-D (MNXM163890; sabiorkM:27041)
- 2-Aminobenzoyl-FR (MNXM165723; sabiorkM:27042)
- 2-Aminobenzoyl-FRQQ-3-nitrotyrosine-D (MNXM165724; sabiorkM:27043)
- H2O (WATER; mnx:WATER), H2O, charge 0, SMILES [H]O[H]
EC numbers: 3.4.22; 3.4.22.2 (papain)

The same reaction in each source database:
- SABIO-RK 11830: H2O + 2-Aminobenzoyl-FRQQ-3-nitrotyrosine-D = QQ-3-nitrotyrosine-D + 2-Aminobenzoyl-FR
